Organism: Xanthomonas campestris pv. campestris (strain 8004)

Member: 3-deoxy-D-manno-octulosonic acid kinase, gene kdkA (XC_3251), UniProt Q4URM8, EC 2.7.1.166
  an alpha-Kdo-(2->6)-lipid IVA + ATP = a 4-O-phospho-alpha-Kdo-(2->6)-lipid IVA + ADP + H(+) [RHEA:74271]
  Location: Cell inner membrane; Peripheral membrane protein; Cytoplasmic side
  Function: Catalyzes the ATP-dependent phosphorylation of the 3-deoxy-D-manno-octulosonic acid (Kdo) residue in Kdo-lipid IV(A) at the 4-OH position.
  Evidence for the pathway: by sequence model

Pathway: LPS core biosynthesis (bacterial outer membrane biogenesis) in Xanthomonas campestris pv. campestris (strain 8004).
